An enzyme

[Reaction]
* erythromycin D + NADPH + H+ + O2 = erythromycin C + NADP+ + H2O

[Reactions in KEGG]
* Erythromycin B + NADPH + H+ + Oxygen <=> Erythromycin + NADP+ + H2O (R05521)
* Erythromycin D + NADPH + H+ + Oxygen <=> Erythromycin C + NADP+ + H2O (R05522)

[Substrates]
* erythromycin D; NADPH; H+; O2

[Products]
* erythromycin C; NADP+; H2O

[Pathways]
* Biosynthesis of 12-, 14- and 16-membered macrolides (map00522)
* Metabolic pathways (map01100)
* Biosynthesis of secondary metabolites (map01110)

Name of this enzyme: erythromycin 12-hydroxylase
EC 1.14.13.154
Class: Oxidoreductases > Acting on paired donors, with incorporation or reduction of molecular oxygen > With NADH or NADPH as one donor, and incorporation of one atom of oxygen into the other donor
Systematic name: erythromycin-D,NADPH:oxygen oxidoreductase (12-hydroxylating)
Also called: EryK

[Comment]
* The enzyme is responsible for the C-12 hydroxylation of the macrolactone ring, one of the last steps in erythromycin biosynthesis. It shows 1200-1900-fold preference for erythromycin D over the alternative substrate erythromycin B [1].

[Orthologs]
* erythromycin 12 hydroxylase (eryK, CYP113A, K14370)

[History]
* EC 1.14.13.154 created 2012

[References]
* Lambalot RH et al. Overproduction and characterization of the erythromycin C-12 hydroxylase, EryK. Biochemistry 34:1858-66 (1995) PMID:7849045
* Savino C et al. Investigating the structural plasticity of a cytochrome P450: three-dimensional structures of P450 EryK and binding to its physiological substrate. J Biol Chem 284:29170-9 (2009) PMID:19625248
* Montemiglio LC et al. Azole drugs trap cytochrome P450 EryK in alternative conformational states. Biochemistry 49:9199-206 (2010) PMID:20845962
